Curated chemical-gene interactions, Comparative Toxicogenomics Database (part 8 of 12)
Organism: Rattus norvegicus

- [Glycerol affects glutathione metabolic process] which results in decreased abundance of the compound, in Kidney (PMID 34409680)
- Glycyrrhetinic Acid inhibits the reaction [[bisphenol A affects glutathione metabolic process] which results in decreased abundance of the compound], in Heart (PMID 38348715)
- [Glyoxal affects glutathione metabolic process] which results in decreased abundance of the compound, in Liver, Mitochondria (PMID 28639457, 34165024)
- [Glyphosate affects glutathione metabolic process] which results in decreased abundance of the compound, in Intestine, Small, Jejunum (PMID 32045792)
- gossypin inhibits the reaction [[Lipopolysaccharides affects glutathione metabolic process] which results in decreased abundance of the compound] (PMID 37148149)
- gossypin inhibits the reaction [[Oleic Acid affects glutathione metabolic process] which results in decreased abundance of the compound], in Lung (PMID 37696682)
- Grape Seed Proanthocyanidins inhibits the reaction [[aristolochic acid I affects glutathione metabolic process] which results in decreased abundance of the compound], in Liver (PMID 35850572)
- Grape Seed Proanthocyanidins inhibits the reaction [[[Cadmium Chloride results in increased abundance of Cadmium] which affects glutathione metabolic process] which results in decreased abundance of the compound], in Plasma (PMID 26089033)
- Grape Seed Proanthocyanidins inhibits the reaction [[[Cadmium Chloride results in increased abundance of Cadmium] which affects glutathione metabolic process] which results in decreased abundance of the compound], in Erythrocytes, Membranes (PMID 26089033)
- Hemin inhibits the reaction [[[[Oxygen deficiency co-treated with Blood Glucose deficiency] co-treated with [Oxygen co-treated with Blood Glucose]] affects glutathione metabolic process] which results in decreased abundance of the compound], in Liver (PMID 26747958)
- Hemin inhibits the reaction [[[[[Oxygen deficiency co-treated with Blood Glucose deficiency] co-treated with [Oxygen co-treated with Blood Glucose]] co-treated with Ethanol] affects glutathione metabolic process] which results in decreased abundance of the compound], in Liver (PMID 26747958)
- hesperetin inhibits the reaction [[1,2-Dimethylhydrazine results in increased glutathione metabolic process] which results in decreased abundance of the compound], in Colon, Intestinal Mucosa (PMID 35567572)
- hesperetin inhibits the reaction [[Trinitrobenzenesulfonic Acid affects glutathione metabolic process] which results in decreased abundance of the compound], in Colon (PMID 33522063)
- [Hesperidin affects glutathione metabolic process] which results in decreased abundance of the compound, in Testis (PMID 33003968)
- Hesperidin inhibits the reaction [[abamectin results in increased glutathione metabolic process] which results in decreased abundance of the compound], in Testis (PMID 34748272)
- Hesperidin inhibits the reaction [[Chlorpyrifos affects glutathione metabolic process] which results in decreased abundance of the compound], in Liver (PMID 33908150)
- Hesperidin inhibits the reaction [[Chlorpyrifos affects glutathione metabolic process] which results in decreased abundance of the compound], in Kidney (PMID 33908150)
- Hesperidin inhibits the reaction [[Dichlorvos affects glutathione metabolic process] which results in decreased abundance of the compound], in Liver (PMID 39733793)
- Hesperidin inhibits the reaction [[[Diethylnitrosamine co-treated with ferric nitrilotriacetate] results in increased glutathione metabolic process] which results in decreased abundance of the compound], in Kidney (PMID 30098279)
- Hesperidin inhibits the reaction [[Finasteride affects glutathione metabolic process] which results in decreased abundance of the compound], in Testis (PMID 33003968, 38216069)
- Hesperidin inhibits the reaction [[Isoproterenol results in increased glutathione metabolic process] which results in decreased abundance of the compound], in Heart (PMID 30623541)
- Hesperidin inhibits the reaction [[Paclitaxel affects glutathione metabolic process] which results in decreased abundance of the compound], in Testis (PMID 36966900)
- Hesperidin inhibits the reaction [[sodium arsenite affects glutathione metabolic process] which results in decreased abundance of the compound], in Liver (PMID 30066062)
- Hesperidin inhibits the reaction [[sodium arsenite affects glutathione metabolic process] which results in decreased abundance of the compound], in Kidney (PMID 30066062)
- Hesperidin inhibits the reaction [[Sodium Fluoride affects glutathione metabolic process] which results in decreased abundance of the compound], in Brain (PMID 35413380)
- Hesperidin inhibits the reaction [[[Sodium Fluoride results in increased abundance of Fluorides] which affects glutathione metabolic process] which results in decreased abundance of the compound], in Brain (PMID 32627286)
- HIF1A protein affects the reaction [[[Isoniazid co-treated with Rifampin co-treated with Pyrazinamide co-treated with Ethambutol] affects glutathione metabolic process] which results in decreased abundance of the compound], in Hepatocytes, Cell Line (PMID 36878459)
- higenamine inhibits the reaction [[Alloxan affects glutathione metabolic process] which results in decreased abundance of the compound], in Serum (PMID 36297317)
- Histone Deacetylase Inhibitors inhibits the reaction [icariin inhibits the reaction [[Rotenone results in increased glutathione metabolic process] which results in increased oxidation of the compound]], in PC12 Cells (PMID 31251943)
- [Histone Deacetylase Inhibitors results in increased glutathione metabolic process] which results in increased oxidation of the compound, in PC12 Cells (PMID 31251943)
- [Homocysteine affects glutathione metabolic process] which results in decreased abundance of the compound, in Heart (PMID 38729282)
- [[Homocysteine co-treated with Folic Acid] affects glutathione metabolic process] which results in increased abundance of the compound, in Cerebellum (PMID 31721048)
- [Hydrogen Peroxide affects glutathione metabolic process] which results in decreased abundance of the compound, in PC12 Cells (PMID 26286524, 34971761)
- [Hydrogen Peroxide co-treated with Enzymes and Coenzymes] promotes the reaction [[Flutamide affects glutathione metabolic process] which results in decreased abundance of the compound], in Hepatocytes, Cells, Cultured (PMID 25371773)
- [Hydrogen Peroxide results in increased glutathione metabolic process] which results in decreased abundance of the compound, in PC12 Cells (PMID 24437944)
- [Hydrogen Peroxide results in increased glutathione metabolic process] which results in decreased abundance of the compound, in Liver (PMID 28163957)
- [Hydrogen Peroxide results in increased glutathione metabolic process] which results in decreased abundance of the compound, in Oligodendroglia, Cells, Cultured (PMID 15228596)
- [Hydrogen Peroxide results in increased glutathione metabolic process] which results in decreased abundance of the compound, in Oligodendrocyte Precursor Cells, Cells, Cultured (PMID 15228596)
- Hydroxamic Acids analog promotes the reaction [[Trinitrobenzenesulfonic Acid results in increased glutathione metabolic process] which results in decreased abundance of the compound], in Colon (PMID 30503585)
- [hydroxygenkwanin affects glutathione metabolic process] which results in increased abundance of the compound, in PC12 Cells (PMID 38942164)
- [[Ibuprofen co-treated with Carbon Tetrachloride] results in increased glutathione metabolic process] which results in increased abundance of the compound, in Liver (PMID 21360558)
- [Ibuprofen results in increased glutathione metabolic process] which results in increased abundance of the compound, in Liver (PMID 21360558)
- icariin inhibits the reaction [[Rotenone results in increased glutathione metabolic process] which results in increased oxidation of the compound], in PC12 Cells (PMID 31251943)
- Imatinib Mesylate inhibits the reaction [[Streptozocin affects glutathione metabolic process] which results in decreased abundance of the compound], in Pancreas (PMID 32710900)
- [imidacloprid affects glutathione metabolic process] which results in decreased abundance of the compound, in Testis (PMID 34171690)
- Imipramine inhibits the reaction [[lipopolysaccharide, E coli O55-B5 affects glutathione metabolic process] which results in decreased abundance of the compound], in Brain, Neuroglia, Cell Line, Transformed (PMID 30529211)
- Imipramine inhibits the reaction [[Streptozocin affects glutathione metabolic process] which results in decreased abundance of the compound], in Hippocampus (PMID 34352274)
- Imipramine promotes the reaction [caryophyllene inhibits the reaction [[lipopolysaccharide, E coli O55-B5 affects glutathione metabolic process] which results in decreased abundance of the compound]], in Brain, Neuroglia, Cell Line, Transformed (PMID 30529211)
- [imiprothrin affects glutathione metabolic process] which results in decreased abundance of the compound, in Plasma (PMID 33638779)
- [Indomethacin affects glutathione metabolic process] which results in decreased abundance of the compound, in Gastric Mucosa (PMID 30580614)
- [Indomethacin affects glutathione metabolic process] which results in decreased abundance of the compound (PMID 35752295)
- Indomethacin inhibits the reaction [[Carrageenan affects glutathione metabolic process] which results in decreased abundance of the compound], in Foot (PMID 34789018)
- [Indomethacin results in increased glutathione metabolic process] which results in decreased abundance of the compound, in Liver (PMID 30252991)
- [Indomethacin results in increased glutathione metabolic process] which results in decreased abundance of the compound, in Kidney (PMID 30252991)
- [Indomethacin results in increased glutathione metabolic process] which results in decreased abundance of the compound, in Brain (PMID 30252991)
- INS1 protein inhibits the reaction [[Streptozocin affects glutathione metabolic process] which results in decreased abundance of the compound], in Hippocampus (PMID 34352274)
- iodopravadoline inhibits the reaction [1,1-dimethylbutyl-1-deoxy-Delta(9)-THC inhibits the reaction [[lipopolysaccharide, E coli O55-B5 affects glutathione metabolic process] which results in decreased abundance of the compound]], in Brain, Neuroglia, Cell Line, Transformed (PMID 30529211)
- iodopravadoline inhibits the reaction [caryophyllene inhibits the reaction [[lipopolysaccharide, E coli O55-B5 affects glutathione metabolic process] which results in decreased abundance of the compound]], in Brain, Neuroglia, Cell Line, Transformed (PMID 30529211)
- iprodione promotes the reaction [[Chlorpyrifos affects glutathione metabolic process] which results in decreased abundance of the compound], in Testis (PMID 33586219)
- [Iron affects glutathione metabolic process] which results in decreased abundance of the compound, in Liver (PMID 20020847, 35247364)
- [Iron-Dextran Complex affects glutathione metabolic process] which results in decreased abundance of the compound, in Spleen (PMID 23525258)
- [[Iron-Dextran Complex results in increased abundance of Iron] which affects glutathione metabolic process] which results in decreased abundance of the compound, in Liver (PMID 33580994)
- [isoconazole affects glutathione metabolic process] which results in decreased abundance of the compound, in Lens, Crystalline, Cells, Cultured (PMID 34890705)
- [Isoniazid affects glutathione metabolic process] which results in decreased abundance of the compound, in Cerebral Cortex (PMID 33121995)
- [[Isoniazid co-treated with Rifampin co-treated with Pyrazinamide co-treated with Ethambutol] affects glutathione metabolic process] which results in decreased abundance of the compound, in Liver (PMID 36878459)
- [[Isoniazid co-treated with Rifampin co-treated with Pyrazinamide co-treated with Ethambutol] affects glutathione metabolic process] which results in decreased abundance of the compound, in Hepatocytes, Cell Line (PMID 36878459)
- [[isoniazid, pyrazinamide, rifampin drug combination co-treated with Ethambutol] results in increased glutathione metabolic process] which results in decreased abundance of the compound, in Testis (PMID 34118364)
- [Isoproterenol affects glutathione metabolic process] which results in decreased abundance of the compound, in Myocardium (PMID 24201307, 37806379)
- [Isoproterenol affects glutathione metabolic process] which results in decreased abundance of the compound, in Heart (PMID 23872883, 25537132, 27527349)
- [Isoproterenol affects glutathione metabolic process] which results in decreased abundance of the compound, in Plasma (PMID 32602371, 33242989, 34816538)
- [Isoproterenol affects glutathione metabolic process] which results in decreased abundance of the compound, in Heart, Mitochondria (PMID 35430261)
- [Isoproterenol results in increased glutathione metabolic process] which results in decreased abundance of the compound, in Heart (PMID 30088836, 30623541, 35014750)
- [Isoproterenol results in increased glutathione metabolic process] which results in decreased abundance of the compound, in Myoblasts, Cardiac, Cell Line (PMID 30152906)
- [Isoproterenol results in increased glutathione metabolic process] which results in decreased abundance of the compound, in Plasma (PMID 30088836)
- [Isotretinoin affects glutathione metabolic process] which results in decreased abundance of the compound (PMID 35752295)
- [K075 compound affects glutathione metabolic process] which results in decreased abundance of the compound, in Serum (PMID 38992768)
- [Kainic Acid results in increased glutathione metabolic process] which results in decreased abundance of the compound, in Cerebral Cortex, Neurons, Cells, Cultured (PMID 32057834)
- [Ketamine affects glutathione metabolic process] which results in decreased abundance of the compound, in Hippocampus, Neurons, Cells, Cultured (PMID 33536391)
- kolaviron inhibits the reaction [[Nanotubes, Carbon analog affects glutathione metabolic process] which results in decreased abundance of the compound], in Liver (PMID 32856799)
- kolaviron inhibits the reaction [[Nanotubes, Carbon analog affects glutathione metabolic process] which results in decreased abundance of the compound], in Kidney (PMID 32856799)
- Lactulose inhibits the reaction [[Thioacetamide results in increased glutathione metabolic process] which results in decreased abundance of the compound], in Brain (PMID 35961375)
- Lactulose inhibits the reaction [[Thioacetamide results in increased glutathione metabolic process] which results in decreased abundance of the compound], in Liver (PMID 35961375)
- Lansoprazole inhibits the reaction [[[Oxygen deficiency co-treated with Blood Glucose deficiency] results in increased glutathione metabolic process] which results in decreased abundance of the compound], in Gastric Mucosa (PMID 24337826)
- [lanthanum chloride results in increased glutathione metabolic process] which results in decreased abundance of the compound, in Hippocampus (PMID 35090998)
- [lead acetate affects glutathione metabolic process] which affects the abundance of the compound, in Plasma (PMID 30251767)
- [lead acetate affects glutathione metabolic process] which results in decreased abundance of the compound, in Neocortex, Mitochondria (PMID 22197700)
- [lead acetate affects glutathione metabolic process] which results in decreased abundance of the compound, in Hippocampus, Mitochondria (PMID 22197700)
- [lead acetate affects glutathione metabolic process] which results in decreased abundance of the compound, in Hippocampus, Cytoplasm (PMID 22197700)
- [lead acetate affects glutathione metabolic process] which results in decreased abundance of the compound, in Testis (PMID 23274417, 37471654)
- [lead acetate affects glutathione metabolic process] which results in decreased abundance of the compound, in Cerebral Cortex (PMID 32208856)
- [[lead acetate results in increased abundance of Lead] which affects glutathione metabolic process] which results in decreased abundance of the compound, in Cerebellum, Synaptosomes (PMID 32407874)
- [[lead acetate results in increased abundance of Lead] which affects glutathione metabolic process] which results in decreased abundance of the compound, in Serum (PMID 35752206)
- [[lead acetate results in increased abundance of Lead] which affects glutathione metabolic process] which results in decreased abundance of the compound, in Brain (PMID 35307918)
- [[lead acetate results in increased abundance of Lead] which affects glutathione metabolic process] which results in decreased abundance of the compound, in Choroid Plexus, Epithelial Cells, Cell Line, Transformed (PMID 36642386)
- [[lead acetate results in increased abundance of Lead] which affects glutathione metabolic process] which results in decreased abundance of the compound, in Cochlea, Spiral Ganglion, Neurons, Cells, Cultured (PMID 39276841)
- [lead acetate results in increased glutathione metabolic process] which results in decreased abundance of the compound, in Testis (PMID 34051273)
- [[lead chloride co-treated with Cadmium Chloride co-treated with Mercuric Chloride co-treated with sodium arsenite] affects glutathione metabolic process] which results in decreased abundance of the compound, in Cerebral Cortex (PMID 36646412)
- [[lead chloride co-treated with Cadmium Chloride co-treated with Mercuric Chloride co-treated with sodium arsenite] affects glutathione metabolic process] which results in decreased abundance of the compound, in Cerebellum (PMID 36646412)
- [[Lead co-treated with Cadmium co-treated with Mercury co-treated with Arsenic] affects glutathione metabolic process] which results in decreased abundance of the compound, in Liver (PMID 37676925)
- [lead nitrate affects glutathione metabolic process] which results in decreased abundance of the compound, in Kidney Tubules, Proximal, Cells, Cultured (PMID 24505050)
- [lead nitrate affects glutathione metabolic process] which results in decreased abundance of the compound, in Kidney (PMID 23315276)
- leonurine inhibits the reaction [[Iron affects glutathione metabolic process] which results in decreased abundance of the compound], in Liver (PMID 35247364)
- [Letrozole affects glutathione metabolic process] which results in decreased abundance of the compound, in Plasma (PMID 33359182)
- Limonene inhibits the reaction [[Carbon Tetrachloride affects glutathione metabolic process] which results in decreased abundance of the compound], in Liver (PMID 29251412)
- Linagliptin inhibits the reaction [[Cisplatin affects glutathione metabolic process] which results in decreased abundance of the compound], in Kidney (PMID 39102946)
- Linoleic Acid inhibits the reaction [[amyloid beta-protein (1-42) affects glutathione metabolic process] which results in decreased abundance of the compound], in Hippocampus (PMID 34111468)
- [linsidomine affects glutathione metabolic process] which results in decreased abundance of the compound, in Cerebellar Cortex, Interneurons, Cells, Cultured (PMID 15686499)
- Lipids promotes the reaction [sesamol inhibits the reaction [[Carbon Tetrachloride affects glutathione metabolic process] which results in decreased abundance of the compound]], in Liver (PMID 25410024)
- [lipopolysaccharide, E coli O55-B5 affects glutathione metabolic process] which results in decreased abundance of the compound, in Brain, Neuroglia, Cell Line, Transformed (PMID 30529211)
- [lipopolysaccharide, E coli O55-B5 affects glutathione metabolic process] which results in decreased abundance of the compound, in Hippocampus (PMID 38006911)
- [lipopolysaccharide, Escherichia coli O111 B4 affects glutathione metabolic process] which results in decreased abundance of the compound, in Heart (PMID 26089034)
- [[lipopolysaccharide, Escherichia coli O111 B4 co-treated with Galactosamine] affects glutathione metabolic process] which results in decreased abundance of the compound, in Kidney (PMID 35838105)
- [[lipopolysaccharide, Escherichia coli O111 B4 co-treated with Galactosamine] affects glutathione metabolic process] which results in decreased abundance of the compound, in Liver (PMID 35838105)
- [Lipopolysaccharides affects glutathione metabolic process] which results in decreased abundance of the compound, in Brain (PMID 11401418)
- [Lipopolysaccharides affects glutathione metabolic process] which results in decreased abundance of the compound (PMID 37148149)
- liquiritigenin inhibits the reaction [[Monocrotaline results in increased glutathione metabolic process] which results in decreased abundance of the compound], in Liver (PMID 29908794)
- liquiritin inhibits the reaction [[Monocrotaline results in increased glutathione metabolic process] which results in decreased abundance of the compound], in Liver (PMID 29908794)
- [liranaftate affects glutathione metabolic process] which results in decreased abundance of the compound, in Lens, Crystalline, Cells, Cultured (PMID 34890705)
- [Loperamide results in increased glutathione metabolic process] which results in decreased abundance of the compound, in Heart (PMID 30597669)
- Lovastatin inhibits the reaction [[Cholesterol, Dietary affects glutathione metabolic process] which results in decreased abundance of the compound], in Liver (PMID 35734936)
- Lovastatin inhibits the reaction [[Glyoxal affects glutathione metabolic process] which results in decreased abundance of the compound], in Liver, Mitochondria (PMID 34165024)
- [luliconazole affects glutathione metabolic process] which results in decreased abundance of the compound, in Lens, Crystalline, Cells, Cultured (PMID 34890705)
- [Lumefantrine affects glutathione metabolic process] which results in decreased abundance of the compound, in Uterus (PMID 26811345)
- [Lumefantrine affects glutathione metabolic process] which results in decreased abundance of the compound, in Ovary (PMID 26811345)
- Lutein inhibits the reaction [[Isoproterenol affects glutathione metabolic process] which results in decreased abundance of the compound], in Heart (PMID 34435724)
- [Luteolin affects glutathione metabolic process] which results in decreased abundance of the compound, in Leydig Cells, Cell Line, Tumor (PMID 31201582)
- Luteolin inhibits the reaction [[bisphenol A affects glutathione metabolic process] which results in decreased abundance of the compound], in Kidney (PMID 31091348)
- Luteolin inhibits the reaction [[Doxorubicin affects glutathione metabolic process] which results in decreased abundance of the compound], in Liver (PMID 33827303)
- Luteolin inhibits the reaction [[Doxorubicin affects glutathione metabolic process] which results in decreased abundance of the compound], in Kidney (PMID 33827303)
- Lycopene inhibits the reaction [[Atrazine affects glutathione metabolic process] which results in decreased abundance of the compound], in Adrenal Cortex (PMID 27102619)
- Lycopene inhibits the reaction [[Benzo(a)pyrene results in increased glutathione metabolic process] which results in decreased abundance of the compound], in Testis (PMID 31568845)
- Lycopene inhibits the reaction [[bisphenol A affects glutathione metabolic process] which results in decreased abundance of the compound], in Hippocampus (PMID 32153214)
- Lycopene inhibits the reaction [[Oxaliplatin affects glutathione metabolic process] which results in decreased abundance of the compound], in Brain (PMID 32544411)
- [Magnesium Oxide affects glutathione metabolic process] which results in decreased abundance of the compound, in Liver (PMID 29282847)
- [Magnesium Oxide affects glutathione metabolic process] which results in decreased abundance of the compound, in Kidney (PMID 29282847)
- [malaoxon affects glutathione metabolic process] which results in decreased abundance of the compound, in Lung, Intracellular Space (PMID 34778934)
- [Malathion affects glutathione metabolic process] which results in decreased abundance of the compound, in Lung, Intracellular Space (PMID 34778934)
- [Malathion results in increased glutathione metabolic process] which results in decreased abundance of the compound, in Blood (PMID 28987951)
- [Malathion results in increased glutathione metabolic process] which results in decreased abundance of the compound, in Liver (PMID 28987951)
- [Malathion results in increased glutathione metabolic process] which results in decreased abundance of the compound, in Testis (PMID 28987951)
- [Malathion results in increased glutathione metabolic process] which results in decreased abundance of the compound, in Brain (PMID 28987951)
- [Malathion results in increased glutathione metabolic process] which results in decreased abundance of the compound, in Kidney (PMID 28987951)
- [malealdehyde affects glutathione metabolic process] which affects the abundance of the compound, in Hepatocytes, Cells, Cultured (PMID 32544017)
- [mancozeb affects glutathione metabolic process] which results in increased abundance of the compound, in Liver (PMID 33217513)
- [[manganese chloride results in increased abundance of Manganese] which affects glutathione metabolic process] which results in decreased abundance of the compound, in Cerebellar Cortex, Subcellular Fractions (PMID 33314588)
- [manganese chloride results in increased glutathione metabolic process] which results in decreased abundance of the compound, in PC12 Cells (PMID 29054681)
- mangiferin inhibits the reaction [[Methotrexate affects glutathione metabolic process] which results in decreased abundance of the compound], in Kidney (PMID 36249937)
- [Matrines affects glutathione metabolic process] which results in decreased abundance of the compound, in Heart, Cells, Cultured (PMID 38723914)
- Melatonin inhibits the reaction [[Carbon Tetrachloride affects glutathione metabolic process] which results in decreased abundance of the compound], in Liver (PMID 23374533)
- Melatonin inhibits the reaction [[[Dietary Fats co-treated with Ethanol] results in increased glutathione metabolic process] which results in decreased abundance of the compound], in Hippocampus (PMID 30372842)
- Melatonin inhibits the reaction [[Dietary Fats results in increased glutathione metabolic process] which results in decreased abundance of the compound], in Hippocampus (PMID 30372842)
- Melatonin inhibits the reaction [[Ethanol results in increased glutathione metabolic process] which results in decreased abundance of the compound], in Hippocampus (PMID 30372842)
- Melatonin inhibits the reaction [[[sodium arsenite results in increased abundance of Arsenic] which affects glutathione metabolic process] which results in decreased abundance of the compound], in Aorta (PMID 35598369)
- Melatonin inhibits the reaction [[Streptozocin affects glutathione metabolic process] which results in decreased abundance of the compound], in Liver (PMID 26286521)
- [Meloxicam affects glutathione metabolic process] which results in decreased abundance of the compound, in Testis (PMID 25034942)
- [Mercuric Chloride affects glutathione metabolic process] which results in decreased abundance of the compound, in Testis (PMID 32134168, 39096083)
- [Mercuric Chloride affects glutathione metabolic process] which results in increased abundance of the compound, in Liver (PMID 35066093)
- [Mercuric Chloride results in decreased glutathione metabolic process] which results in decreased abundance of the compound, in Lung (PMID 39105374)
- Mesalamine inhibits the reaction [[Trinitrobenzenesulfonic Acid affects glutathione metabolic process] which results in decreased abundance of the compound], in Colon (PMID 33412153)
- [Metformin affects glutathione metabolic process] which affects the abundance of the compound, in Insulin-Secreting Cells, Cell Line, Tumor (PMID 35199402)
- Metformin inhibits the reaction [[Doxorubicin affects glutathione metabolic process] which results in decreased abundance of the compound], in Heart (PMID 26818447)
- Metformin inhibits the reaction [[[Fructose co-treated with Streptozocin] results in increased glutathione metabolic process] which results in decreased abundance of the compound], in Testis (PMID 33823243)
- Metformin inhibits the reaction [[Streptozocin affects glutathione metabolic process] which results in decreased abundance of the compound], in Kidney (PMID 33639173)
- Metformin inhibits the reaction [[Streptozocin affects glutathione metabolic process] which results in decreased abundance of the compound], in Brain (PMID 35414346)

Compound: Glutathione (MeSH D005978)
